Gdf6 (MGI:MGI:95689)
GO-CAM causal activity model. Organism: Mus musculus.

Annotated activities:
- Gdf6 has identical protein binding; input Gdf6 [physical interaction: PMID 16049014]
- Gdf6 acts causally upstream of or within positive regulation of neuron differentiation [direct assay: PMID 9786991]
- Gdf6 acts causally upstream of or within BMP signaling pathway [direct assay: PMID 16049014]